A KEGG ortholog group

Pathways:
* MAPK signaling pathway - yeast (map04011)
* Meiosis - yeast (map04113)
* Autophagy - yeast (map04138)
* Longevity regulating pathway - multiple species (map04213)

Functional classification:
* KEGG Orthology (KO) > Brite Hierarchies > Protein families: genetic information processing > Transcription factors
* Transcription factors > Eukaryotic type > Zinc finger > Cys2His2 metabolic regulators in fungi

Name of this ortholog: zinc finger protein MSN2/4
KEGG ortholog K09468
Symbol: MSN2_4

Genes in model organisms:
* Saccharomyces cerevisiae (budding yeast): MSN4, MSN2

References:
* Martinez-Pastor MT et al. The Saccharomyces cerevisiae zinc finger proteins Msn2p and Msn4p are required for transcriptional induction through the stress response element (STRE). EMBO J 15:2227-35 (1996) PMID:8641288
* Gorner W et al. Nuclear localization of the C2H2 zinc finger protein Msn2p is regulated by stress and protein kinase A activity. Genes Dev 12:586-97 (1998) PMID:9472026
